MNXR131809: carboxylesterase

Reaction: 4-Amino-1-piperidinecarboxylic acid (MNXM10169) + SN-38 (MNXM735019) = 7-Ethyl-10-[4-(1-piperidino)-1-amino]-carbonyloxycamptothecin (MNXM166674) + H2O (WATER)
Not balanced or not checked.
EC numbers: 3.1.1.1 (carboxylesterase)

The same reaction in each source database:
- SABIO-RK 13170: H2O + 7-Ethyl-10-[4-(1-piperidino)-1-amino]-carbonyloxycamptothecin = SN-38 + 4-Amino-1-piperidinecarboxylic acid
